Reaction: (2R,3R,4R,5R)-2-(6-aminopurin-9-yl)-5-(arsonoethyl)oxolane-3,4-diol + ATP = (2R,3R,4R,5R)-2-(6-aminopurin-9-yl)-5-(phosphoarsonoethyl)oxolane-3,4-diol + ADP
Not balanced or not checked.
Compounds:
- (2R,3R,4R,5R)-2-(6-aminopurin-9-yl)-5-(arsonoethyl)oxolane-3,4-diol (MNXM165272; sabiorkM:22783)
- ATP (MNXM3; chebi:30616), C10H12N5O13P3, charge -4, SMILES NC1=NC=NC2=C1N=CN2[C@@H]1O[C@H](COP(=O)([O-])OP(=O)([O-])OP(=O)([O-])[O-])[C@@H](O)[C@H]1O
- (2R,3R,4R,5R)-2-(6-aminopurin-9-yl)-5-(phosphoarsonoethyl)oxolane-3,4-diol (MNXM165273; sabiorkM:22784)
- ADP (MNXM40333; chebi:456216), C10H12N5O10P2, charge -3, SMILES NC1=NC=NC2=C1N=CN2[C@@H]1O[C@H](COP(=O)([O-])OP(=O)([O-])[O-])[C@@H](O)[C@H]1O

The same reaction in each source database:
- SABIO-RK: ATP + (2R,3R,4R,5R)-2-(6-aminopurin-9-yl)-5-(arsonoethyl)oxolane-3,4-diol = ADP + (2R,3R,4R,5R)-2-(6-aminopurin-9-yl)-5-(phosphoarsonoethyl)oxolane-3,4-diol

Names: adenylate kinase
EC numbers: 2.7.4.3 (adenylate kinase)
Source identifiers: SABIO-RK 8188
MetaNetX MNXR133749
